EC 3.4.21.90: Togavirin (BRENDA)
Reaction: Autocatalytic release of the core protein from the N-terminus of the togavirus structural polyprotein by hydrolysis of a -Trp-/-Ser- bond
Class: Hydrolases > Acting on peptide bonds (peptidases) > Serine endopeptidases
Synonyms: capsid protein, core protein, NsP2 proteinase, Sindbis virus core protein, Sindbis virus protease

Protein:
- Sindbis virus, Chikungunya virus, Ross River virus, Semliki forest virus [Tong 1993, Kräusslich 1988, Wengler 2009, Warrier 2008]

Natural substrates and products:
- Sindbis virus core protein + H2O -> ? (autocatalytic cleavage at Trp264, . Besides its catalytic activity it also plays important roles in the formation of the viral core, the recognition of the spike proteins during the budding process, the recognition and packaging of the viral RNA, and possibly the inhibition of the host cell protein synthesis); Sindbis virus [Tong 1993]

Substrates and products:
- the active site of the protease releases the core protein from the growing polyprotein containing all structural proteins during translation. A short linker sequence connects the basic domain to the protease domain. In the Sindbis virus core protein, the basic domain, the linker sequence and the protease domain comprise amino acid residues M(1) to Q(94), P(95) to D(113), and R(114) to W(264), respectively. Core protein domain beginning at M(106) does not bind to the 60S ribosomal subunit, whereas core protein domain beginning at Q(94) binds to the 60S ribosomal subunit and inhibits the disassembly of cores in vitro; Sindbis virus [Wengler 2009]
- the active site of the protease releases the core protein from the growing polyprotein containing all structural proteins during translation. Core protein is associated to the large 60S ribosomal subunit during in vitro protein synthesis and in the infected cell; Semliki forest virus [Wengler 2009]
- Sindbis virus core protein + H2O -> Hydrolyzed Sindbis core protein; Sindbis virus [Kräusslich 1988]
- Sindbis virus core protein + H2O -> Hydrolyzed Sindbis core protein (autocatalytic cleavage at Trp264); Sindbis virus [Tong 1993]
- the region that is responsible for nucleocapsid core accumulation has considerable overlap with the region that controls encapsidation specificity. Amino acids 96 to 113 are responsible for the specific encapsidation of genomic RNA. Amino acids 99 and 105 may interact directly with the encapsidation signal. Amino acids 106 to 113 are responsible for nucleocapsid core accumulation; products: (not stated); Sindbis virus [Warrier 2008]

Activators (+):
- cores, which are resistant to trypsin at physiological salt concentrations, whereas become trypsin sensitive at elevated salt concentrations and under these conditions, the carboxy-terminal domain, beginning with position M(106) is released as a soluble protein. Use of endoproteinase LysC instead of trypsin allows a somewhat larger soluble carboxy-terminal domain beginning with Q(94). The disassembly of cores is stimulated by increasing the concentration of NaCl in the reaction, by the presence of octylglycoside, and by lowering the pH of the reaction to 6.0 and is not stimulated by the presence of NP 40; Sindbis virus [Wengler 2009]
- the disassembly of cores is stimulated by increasing the concentration of NaCl, but neither octylglucoside nor low pH stimulates the reaction; Semliki forest virus [Wengler 2009]

Inhibitors (-):
- autoinhibition by the presence of Trp264 side-chain in the S1 pocket after autocatalytic cleavage at Trp264; Sindbis virus [Tong 1993]
- the carboxy-terminal amino acid residues of the core protein remain associated to the active site after cleavage and thereby inactivate the enzyme; Semliki forest virus, Sindbis virus [Wengler 2009]

Localisation:
- in the host, the core protein is transferred to ribosomes, the ribosome bound core protein is distributed throughout the cytoplasm, whereas the genome RNA remains associated with vacuolar membranes; Semliki forest virus [Wengler 2009]

Variants:
- mutant containing a deletion of residues K(97) to M(106), wild-type-like cores are assembled in the cytoplasm, and particle formation is largely unaffected, but 26S subgenomic viral RNA, which is not incorporated into wild-type particles, is efficiently packaged into cores and virus particles. Mutations in the linker region and in neighbouring regions of the core protein have no effect on disassembly of viral cores during virus entry; Sindbis virus [Wengler 2009]
- mutants containing deletions of residues P(105) to D(118) and M(111) to D(118) in the core protein are viable, but the specific infectivity of these viruses is about 10fold less than the infectivity of wild-type virus. After lysis of infected cells or virus particles, mutant core protein with deletion of residues Q(40) to R(118) behaves as a monomer, whereby the core is generated during virus particle formation by the collection of core protein molecules by the viral membrane proteins prior to and/or during assembly of the viral surface proteins into an icosahedral shell; Semliki forest virus [Wengler 2009]
- CDELTA(101-105) core accumulation, no encapsidation specificity; Sindbis virus [Warrier 2008]
- CDELTA(101-110) no core accumulation, no encapsidation specificity; Sindbis virus [Warrier 2008]
- CDELTA(106-110) no core accumulation, no encapsidation specificity; Sindbis virus [Warrier 2008]
- CDELTA(107-113) no core accumulation, no encapsidation specificity; Sindbis virus [Warrier 2008]
- CDELTA(91-100) no core accumulation, no encapsidation specificity; Sindbis virus [Warrier 2008]
- CDELTA(96-100) core accumulation, no encapsidation specificity; Sindbis virus [Warrier 2008]
- CDELTA(97-106) core accumulation, no encapsidation specificity; Sindbis virus [Warrier 2008]
- drug development (alphavirus core protein is a target for antiviral chemotherapy); Ross River virus [Wengler 2009]
- K102A stronger binding affinity for encapsidation signal RNA than the wild-type; Sindbis virus [Warrier 2008]
- K109A stronger binding affinity for encapsidation signal RNA than the wild-type; Sindbis virus [Warrier 2008]
- K83A binding affinity for encapsidation signal RNA comparable to the wild-type; Sindbis virus [Warrier 2008]
- K86A stronger binding affinity for encapsidation signal RNA than the wild-type; Sindbis virus [Warrier 2008]
- K92A weaker binding affinity for encapsidation signal RNA than the wild-type; Sindbis virus [Warrier 2008]
- K97A binding affinity for encapsidation signal RNA comparable to the wild-type; Sindbis virus [Warrier 2008]
- K97A/K99A 10fold reduced binding affinity compared to that of the wild type; Sindbis virus [Warrier 2008]
- K99A weaker binding affinity for encapsidation signal RNA than the wild-type; Sindbis virus [Warrier 2008]
- K99E accumulates wild-type levels of nucleocapsid cores while still encapsidating approximately 65% viral RNA; Sindbis virus [Warrier 2008]
- K99E/R105A accumulates wild-type levels of nucleocapsid cores while still encapsidating approximately 65% viral RNA; Sindbis virus [Warrier 2008]
- K99L weaker binding affinity for encapsidation signal RNA than the wild-type; Sindbis virus [Warrier 2008]
- K99M stronger binding affinity for encapsidation signal RNA than the wild-type; Sindbis virus [Warrier 2008]
- K99R stronger binding affinity for encapsidation signal RNA than the wild-type; Sindbis virus [Warrier 2008]
- L108A stronger binding affinity for encapsidation signal RNA than the wild-type; Sindbis virus [Warrier 2008]
- L108D no core accumulation, no encapsidation specificity; Sindbis virus [Warrier 2008]
- L110A stronger binding affinity for encapsidation signal RNA than the wild-type; Sindbis virus [Warrier 2008]
- L110N no core accumulation, no encapsidation specificity; Sindbis virus [Warrier 2008]
- P100A weaker binding affinity for encapsidation signal RNA than the wild-type; Sindbis virus [Warrier 2008]
- Q104A binding affinity for encapsidation signal RNA comparable to the wild-type; Sindbis virus [Warrier 2008]
- Q88A weaker binding affinity for encapsidation signal RNA than the wild-type; Sindbis virus [Warrier 2008]
- Q94A binding affinity for encapsidation signal RNA comparable to the wild-type; Sindbis virus [Warrier 2008]
- R103A core accumulation, no encapsidation specificity; Sindbis virus [Warrier 2008]
- R103A/R105A 100fold reduced binding affinity compared to that of the wild type; Sindbis virus [Warrier 2008]
- R105A core accumulation, no encapsidation specificity; Sindbis virus [Warrier 2008]
- R105E weaker binding affinity for encapsidation signal RNA than the wild-type; Sindbis virus [Warrier 2008]
- R105K stronger binding affinity for encapsidation signal RNA than the wild-type; Sindbis virus [Warrier 2008]
- R105L weaker binding affinity for encapsidation signal RNA than the wild-type; Sindbis virus [Warrier 2008]
- R105M weaker binding affinity for encapsidation signal RNA than the wild-type; Sindbis virus [Warrier 2008]

Molecular weight:
- togavirin has a similar tertiary structure to chymotrypsin; Sindbis virus [Tong 1993]

Crystal structure:
- at 25 A resolution; Ross River virus [Wengler 2009]
- at 9 A resolution, the C-terminal domain folds into a trypsin-like protease structure; Semliki forest virus [Wengler 2009]
- at 9 A resolution, the carboxyterminal domain folds into a trypsin-like protease structure; Sindbis virus [Wengler 2009]

Cloning:
- peptide comprising amino acid residues 81 to 112 of the capsid protein expressed as an Smt3 fusion protein from a modified pET28b vector; Sindbis virus [Warrier 2008]

Purification:
- capsid protein(81-112) mutant, on Ni-agarose affinity column; Sindbis virus [Warrier 2008]

Application:
- drug development (alphavirus core protein is a target for antiviral chemotherapy); Sindbis virus, Semliki forest virus, Chikungunya virus [Wengler 2009]

Names used:
- capsid protein; Sindbis virus [Warrier 2008]
- core protein; Sindbis virus, Semliki forest virus, Ross River virus, Chikungunya virus [Wengler 2009]

References:
[Tong 1993] Tong, L.; Wengler, G.; Rossmann, M.G. Refined structure of Sindbis virus core protein and comparison with other chymotrypsin-like serine proteinase structures (1993), J. Mol. Biol., 230, 228-247.
[Kräusslich 1988] Kräusslich, H.G.; Wimmer, E. Viral proteinases (1988), Annu. Rev. Biochem., 57, 701-754.
[Wengler 2009] Wengler, G. The regulation of disassembly of alphavirus cores (2009), Arch. Virol., 154, 381-390.
[Warrier 2008] Warrier, R.; Linger, B.R.; Golden, B.L.; Kuhn, R.J. Role of sindbis virus capsid protein region II in nucleocapsid core assembly and encapsidation of genomic RNA (2008), J. Virol., 82, 4461-4470.